Urinary Untargeted Metabolic Profile Differentiates Children with Autism from Their Unaffected Siblings
Urinary Untargeted Metabolic Profile Differentiates Children with Autism from Their Unaffected Siblings. Anna Maria Timperio, et al. Metabolites. 2022 Sep;12(9):797. PMC9503174, F4

Intermediates of purine pathway are presented as the differences between autistic subjects in red and typically-developing siblings in green. The columns represent the mean ± SD (n = 14) of each metabolite concentration. * p < 0.05.
